MNXR103892: RE3417

Reaction: 3,4-Epoxynonanal + 2 H(+) + nonanedioate = 1-hydroperoxy-8-carboxyoctyl 3,4-epoxynon-(2E)-enyl ether
Mass and charge balanced.
Compounds:
- 3,4-Epoxynonanal (MNXM150783; chebi:171773), C9H16O2, charge 0, SMILES CCCCCC1OC1CC=O
- H(+) (MNXM1; mnx:PROTON), H, charge 1, SMILES [H+]
- nonanedioate (MNXM731023; chebi:78208), C9H14O4, charge -2, SMILES O=C([O-])CCCCCCCC(=O)[O-]
- 1-hydroperoxy-8-carboxyoctyl 3,4-epoxynon-(2E)-enyl ether (MNXM164037; biggM:CE6504), C18H32O6, charge 0, SMILES CCCCCC1O/C1=C/COC(CCCCCCCC(=O)O)OO

The same reaction in each source database:
- BiGG RE3417C (RE3417): H+ + Azelaic acid; nonanedioic acid + 3,4-epoxynonanal = 1-hydroperoxy-8-carboxyoctyl 3,4-epoxynon-(2E)-enyl ether
- BiGG RE3417C_1 (RE3417C): 3 H+ + Azelaic acid; nonanedioic acid + 3,4-epoxynonanal = 1-hydroperoxy-8-carboxyoctyl 3,4-epoxynon-(2E)-enyl ether
- VMH RE3417C: 1-hydroperoxy-8-carboxyoctyl 3,4-epoxynon-(2E)-enyl ether => 3 h + 3,4-epoxynonanal + Azelaic acid
